Reaction: pyridin-1-ium-3-thioamide-5-thiocarboxylate mononucleotide Ni pincer complex (MNXM680967) = Ni(2+) (MNXM731950) + pyridinium-3,5-bisthiocarboxylate mononucleotide (MNXM745232)
Mass and charge balanced.
Compounds:
- pyridin-1-ium-3-thioamide-5-thiocarboxylate mononucleotide Ni pincer complex (MNXM680967; metacycM:CPD-18436), C12H11NNiO9PS2, charge -1, SMILES O=C1S[Ni]2C3=C(C=[N+]([C@@H]4O[C@H](COP(=O)([O-])[O-])[C@@H](O)[C@H]4O)C=C13)C(O)=S~2
- Ni(2+) (MNXM731950; chebi:49786), Ni, charge 2, SMILES [Ni+2]
- pyridinium-3,5-bisthiocarboxylate mononucleotide (MNXM745232; chebi:137372), C12H11NO9PS2, charge -3, SMILES O=C([S-])C1=CC(C(=O)[S-])=C[N+]([C@@H]2O[C@H](COP(=O)([O-])[O-])[C@@H](O)[C@H]2O)=C1

The same reaction in each source database:
- MetaCyc: pyridin-1-ium-3-thioamide-5-thiocarboxylate mononucleotide Ni pincer complex + 2 H+ <= Ni2+ + pyridin-1-ium-3,5-bisthiocarboxylate mononucleotide

Names: pyridinium-3,5-bisthiocarboxylic acid mononucleotide nickel chelatase
EC numbers: 4.99.1.12 (pyridinium-3,5-bisthiocarboxylic acid mononucleotide nickel chelatase)
Source identifiers: MetaCyc RXN-19051
MetaNetX MNXR164171
